St14 (MGI:MGI:1338881)
Organism: Mus musculus
Type: Gene Ontology causal activity model

Annotated activities:
- St14 acts causally upstream of or within cell migration [PMID 11567025]
- St14 acts causally upstream of or within neural tube closure [PMID 19592578]
- St14 acts causally upstream of or within epithelial cell morphogenesis involved in placental branching [PMID 19592578]
- St14 has serine-type peptidase activity; part of proteolysis [PMID 11567025]
Other statements:
- St14 (located in external side of plasma membrane) [PMID 11567025]
- St14 (located in extracellular region) [PMID 11567025]
- St14 (located in plasma membrane) [PMID 10199918]